EC 3.2.1.49: alpha-N-acetylgalactosaminidase (BRENDA) (part 2 of 3)
Reaction: alpha-D-GalNAc-(1->3)-beta-D-GalNAc-(1->3)-alpha-D-Gal-(1->4)-beta-D-Gal-(1->4)-beta-D-Glc-(1<->1)-ceramide + H2O = D-GalNAc + beta-D-GalNAc-(1->3)-alpha-D-Gal-(1->4)-beta-D-Gal-(1->4)-beta-D-Glc-(1<->1)-ceramide

Weignerova, L.; Filipi, T.; Manglova, D.; Kren, V. Induction, purification and characterization of alpha-N-acetylgalactosaminidase from Aspergillus niger (2008), Appl. Microbiol. Biotechnol., 79, 769-774.
Organisms: Aspergillus niger, Aspergillus niger CCIM K2
Protein: best producer of alpha-N-acetylgalactosaminase [Aspergillus niger, Aspergillus niger CCIM K2]
Substrates and products: 2-nitrophenyl-alpha-N-acetylgalactosaminide + H2O -> 2-nitrophenol + alpha-N-acetylgalactosamine (enzyme acts with retention of the anomeric configuration) [Aspergillus niger, Aspergillus niger CCIM K2]
Inhibitors (-): Hg2+ (10 mM, 12% residual activity) [Aspergillus niger]; not inhibitory: Ca2+, Mg2+, Mn2+, Ag+ [Aspergillus niger]; Pb2+ (10 mM, 30% residual activity) [Aspergillus niger]
KM: 0.73 mM for 2-nitrophenyl-alpha-N-acetylgalactosaminide (pH 3.0, 35°C) [Aspergillus niger]
Specific activity: 33.5 µmol/min/mg (pH 3.0, 35°C) [Aspergillus niger]
Post-translational modification: glycoprotein (enzyme may be deglycosylated without loss of activity) [Aspergillus niger]
Subunits: hexamer (6 * 76000, SDS-PAGE) [Aspergillus niger]
Molecular weight: 76000 Da (6 * 76000, SDS-PAGE) [Aspergillus niger]; 440000 Da (gel filtration) [Aspergillus niger]
pH optimum: 1.8 [Aspergillus niger]
Temperature optimum: 55 °C [Aspergillus niger]
pI: 4.8 (isoelectric focusing) [Aspergillus niger]
pH stability: 1.5-4 [Aspergillus niger]
Thermal stability: 35 °C (stable for at least 3 days) [Aspergillus niger]; 55 °C (5 h, 50% loss of activity) [Aspergillus niger]
Storage: -20°C, about 5% loss of activity [Aspergillus niger]; 4°C, pH 1.5-4.0, stable for several months [Aspergillus niger]

Tajima, Y.; Kawashima, I.; Tsukimura, T.; Sugawara, K.; Kuroda, M.; Suzuki, T.; Togawa, T.; Chiba, Y.; Jigami, Y.; Ohno, K.; Fukushige, T.; Kanekura, T.; Itoh, K.; Ohashi, T.; Sakuraba, H. Use of a modified alpha-N-acetylgalactosaminidase in the development of enzyme replacement therapy for Fabry disease (2009), Am. J. Hum. Genet., 85, 569-580.
Organisms: Homo sapiens
Protein: NAGA (P17050)
Substrates and products: 4-methylumbelliferyl-alpha-D-galactopyranoside + H2O -> 4-methylumbelliferone + alpha-D-galactopyranose (substrate of engineered enzyme mutant S188E/A191L, not of the wild-type enzyme); globotriaosylceramide + H2O -> ? (wild-type and engineered mutant enzymes); Ser188 and Ala191 play important roles in the recognition of an N-acetylgalactosamine residue in NAGA
Specific activity: 8.33 µmol/min/mg (purified recombinant enzyme mutant)
Function: malfunction (enzyme deficiency in Fabry disease causes globotriaosylceramide accumulation in the liver, kidneys, and heart of Fabry patients, phenotype, overview. Wild-type enzyme intravenously injected into Fabry model mice prevents the globotriaosylceramide storage and improves the pathological changes in the organs, overview)
Localisation: extracellular
Source tissue: blood plasma; fibroblast (from a patient with Fabry disease); heart; kidney; liver; placenta
Variants: S188E/A191L (Ser188 and Ala191 play important roles in the recognition of an N-acetylgalactosamine residue in NAGA, while lu203 and Leu206 play important roles in the recognition of a galactose residue in GLA. Construction of a modified alpha-N-acetylgalactosaminidase with alpha-galactosidase A-like substrate specificity. The enzyme acquires the ability to catalyze the degradation of 4-methylumbelliferyl-alpha-D-galactopyranoside, but retaines the wild-type NAGA's stability, overview)
Cloning: expression of the engineered enzyme in CHO cells
Purification: enzyme mutant from cell culture by dialysis, ammonium sulfate fractionation, hydrophobic interaction, cation exchange, and anion exchange chromatography
Application: biotechnology (use of a modified alpha-N-acetylgalactosaminidase in the development of enzyme replacement therapy for Fabry disease); medicine (use of a modified alpha-N-acetylgalactosaminidase in the development of enzyme replacement therapy for Fabry disease)
Names used: NagA

Weignerova”, L.; Pelantova”, H.; Manglova”, D.; Michalkova”, K.; Kren, V. Condensation reactions catalyzed by alpha-N-acetylgalactosaminidase from Aspergillus niger yielding alpha-N-acetylgalactosaminides (2010), Biocatal. Biotransform., 28, 150-155.
Organisms: Aspergillus niger
Substrates and products: the enzyme glycosylizes free serine and threonine residues in the native and the N-tert-butoxycarbonyl-protected analogue protein to gain the Tn antigen. The enzyme catalyzes glycosylations yielding to a series of 2-acetamido-2-deoxy-alpha-D-galactobiosides using 2-acetamido-2-deoxy-D-galactopyranose as a glycosyl donor, identification of isomers alpha-D-GalpNAc-1,6-D-GalpNAc, alpha-D-GalpNAc-1,3-D-GalpNAc, and alpha-D-GalpNAc-1,6-D-GalfNAc
Localisation: extracellular
Purification: native enzyme

Sadik, G.; or Rashid, M.H.; Itoh-Nashida, T.; Ishii, K.; Sato, Y.; Shiraishi, T.; Uda, Y. Chemical and immunological characterization of the two alpha-N-acetylgalactosaminidases from squid liver (2009), Biol. Pharm. Bull., 32, 1469-1472.
Organisms: Architeuthis sp.
Protein: squid, two isozymes alpha-GalNAcase I and alpha-GalNAcase II
Substrates and products: 4-nitrophenyl alpha-D-N-acetylgalactosaminide + H2O -> 4-nitrophenol + N-acetyl-D-galactosamine
Source tissue: liver
Subunits: isozyme alpha-GalNAcase I and alpha-GalNAcase II peptide mapping and amino acid sequence comparisons, overview
Purification: native isozymes alpha-GalNAcase I and alpha-GalNAcase II from liver
Names used: alpha-GalNAcase I; alpha-GalNAcase II

Harun-Or-Rashid, M.; Matsuzawa, T.; Satoh, Y.; Shiraishi, T.; Ando, M.; Sadik, G.; Uda, Y. Purification and characterization of alpha-N-acetylgalactosaminidases I and II from the starfish Asterina amurensis (2010), Biosci. Biotechnol. Biochem., 74, 256-261.
Organisms: Asterina amurensis, Homo sapiens
Natural substrates and products: the enzyme hydrolyzes alpha-N-acetylgalactosyl residues from glycolipids and glycoproteins [Homo sapiens, Asterina amurensis]
Substrates and products: GalNAc-alpha-1,3-GalNAc-beta-1,3-Gal-alpha-1,4-Gal-beta-1,4-Glc-beta-1,1-ceramide + H2O -> alpha-N-acetylgalactosamine + GalNAc-beta-1,3-Gal-alpha-1,4-Gal-beta-1,4-Glc-beta-1,1-ceramide (i.e. Forssman hapten glycolipid) [Homo sapiens]; GalNAc-alpha-1,3-GalNAc-beta-1,3-Gal-alpha-1,4-Gal-beta-1,4-Glc-beta-1,1-ceramide + H2O -> alpha-N-acetylgalactosamine + GalNAc-beta-1,3-Gal-alpha-1,4-Gal-beta-1,4-Glc-beta-1,1-ceramide (i.e. Forssman hapten glycolipid, production of globoside by both isozymes) [Asterina amurensis]
Metals and ions: Ca2+ (slight activation of both isozymes) [Asterina amurensis]; Cu2+ (slight activation of both isozymes) [Asterina amurensis]; K+ (slight activation of both isozymes) [Asterina amurensis]; Mg2+ (slight activation of both isozymes) [Asterina amurensis]; Na+ (slight activation of both isozymes) [Asterina amurensis]; Zn2+ (slight activation of both isozymes) [Asterina amurensis]
Inhibitors (-): Ag+ (moderate inhibition of isozyme alpha-GalNAcase I, strong inhibition of isozyme alpha-GalNAcase II) [Asterina amurensis]; Ag+ [Homo sapiens]; Ca2+ [Homo sapiens]; Cu2+ [Homo sapiens]; D-galactose (about 10% inhibition of isozymes alpha-GalNAcase I and isozyme alpha-GalNAcase II) [Asterina amurensis]; D-galactose [Homo sapiens]; D-glucose [Homo sapiens]; Hg2+ (slight inhibition of isozyme alpha-GalNAcase I, strong inhibition of isozyme alpha-GalNAcase II) [Asterina amurensis]; Hg2+ [Homo sapiens]; K+ [Homo sapiens]; Mg2+ [Homo sapiens]; Mn2+ [Homo sapiens]; no inhibition by D-glucose, N-acetyl-D-glucosamine, and Mn2+ [Asterina amurensis]; N-acetyl-D-galactosamine (57% and 62% inhibition of isozyme alpha-GalNAcase I and isozyme alpha-GalNAcase II) [Asterina amurensis]; N-acetyl-D-galactosamine [Homo sapiens]; N-acetyl-D-glucosamine [Homo sapiens]; Na+ [Homo sapiens]; Zn2+ [Homo sapiens]
KM: 1.04 mM for GalNAc-alpha-1,3-GalNAc-beta-1,3-Gal-alpha-1,4-Gal-beta-1,4-Glc-beta-1,1-ceramide (pH 4.2, 37°C, isozyme alpha-GalNAcase I) [Asterina amurensis]; 1.79 mM for GalNAc-alpha-1,3-GalNAc-beta-1,3-Gal-alpha-1,4-Gal-beta-1,4-Glc-beta-1,1-ceramide (pH 4.2, 37°C) [Homo sapiens]; 3.97 mM for GalNAc-alpha-1,3-GalNAc-beta-1,3-Gal-alpha-1,4-Gal-beta-1,4-Glc-beta-1,1-ceramide (pH 4.2, 37°C, isozyme alpha-GalNAcase II) [Asterina amurensis]
Specific activity: 4.5 µmol/min/mg (purified placental enzyme) [Homo sapiens]; 19.56 µmol/min/mg (purified isozyme alpha-GalNAcase I) [Asterina amurensis]; 24.2 µmol/min/mg (purified isozyme alpha-GalNAcase II) [Asterina amurensis]
Source tissue: alimentary canal [Asterina amurensis]; liver [Asterina amurensis]; placenta [Homo sapiens]
Subunits: x * 46000, native enzyme, SDS-PAGE [Homo sapiens]; monomer (1 * 43000, isozyme alpha-GalNAcase II, SDS-PAGE) [Asterina amurensis]; polymer (x * 47000, isozyme alpha-GalNAcase I, SDS-PAGE) [Asterina amurensis]
Molecular weight: 40000 Da (isozyme alpha-GalNAcase II, gel filtration) [Asterina amurensis]; 43000 Da (1 * 43000, isozyme alpha-GalNAcase II, SDS-PAGE) [Asterina amurensis]; 46000 Da (x * 46000, native enzyme, SDS-PAGE) [Homo sapiens]; 47000 Da (x * 47000, isozyme alpha-GalNAcase I, SDS-PAGE) [Asterina amurensis]; 430000 Da (about, isozyme alpha-GalNAcase I, gel filtration) [Asterina amurensis]
pH optimum: 3 (isozyme alpha-GalNAcase II) [Asterina amurensis]; 3.5 (isozyme alpha-GalNAcase I) [Asterina amurensis]; 4.2 [Homo sapiens]
Temperature optimum: 37 °C (assay at) [Homo sapiens, Asterina amurensis]
pI: 4.4 (purified isozyme alpha-GalNAcase I, isoelectric focusing) [Asterina amurensis]; 4.8 (purified enzyme, isoelectric focusing) [Homo sapiens]; 7.1 (purified isozyme alpha-GalNAcase II) [Asterina amurensis]
pH stability: 2.3-6.5 (purified isozyme alpha-GalNAcase II, stable at 4°C) [Asterina amurensis]; 2.7-4.5 (purified isozyme alpha-GalNAcase I, stable at 4°C) [Asterina amurensis]; 3.5-8.5 (purified enzyme, stable at 4°C) [Homo sapiens]
Thermal stability: 37 °C (pH 4.0,m 60 min, purified isozyme alpha-GalNAcase I shows 50% remaining activity, purified isozyme alpha-GalNAcase II 92%) [Asterina amurensis]; 37 °C (purified enzyme, 60 min, pH 4.0, 98% activity remaining) [Homo sapiens]
Purification: native enzyme from placenta by 4-aminophenyl thio-beta-D-galactose-ceramide hexoside-resin affinity [Homo sapiens]; native isozymes alpha-GalNAcase I and II are isolated from liver homogenate by ammonium sulfate fractionation and separated from each other by gel filtration. Then they are further individually purified by cation exchange chromatography and gel filtration, and additionally by hydroxylapatite chromatography for isozyme alpha-GalNAcase II. Isozyme alpha-GalNAcase I is purified 440fold, isozyme alpha-GalNAcase II 544fold [Asterina amurensis]
Names used: alpha-GalNAcase [Homo sapiens]; alpha-GalNAcase I [Asterina amurensis]; alpha-GalNAcase II [Asterina amurensis]

Greco, M.; Mitri, M.D.; Chiriaco, F.; Leo, G.; Brienza, E.; Maffia, M. Serum proteomic profile of cutaneous malignant melanoma and relation to cancer progression: association to tumor derived alpha-N-acetylgalactosaminidase activity (2009), Cancer Lett., 283, 222-229.
Organisms: Homo sapiens
Substrates and products: 4-nitrophenyl alpha-D-N-acetylgalactosaminide + H2O -> 4-nitrophenol + N-acetyl-D-galactosamine
Localisation: extracellular (serum enzyme)
Source tissue: melanoma cell (cutaneous melanoma, specific enzymatic activity of serum alpha-N-acetylgalactosaminidase is significantly increased in stage III melanoma patients, but not in early stages); serum (specific enzymatic activity of serum alpha-N-acetylgalactosaminidase is significantly increased in stage III melanoma patients, but not in early stages)
pH optimum: 6 (assay at)
Temperature optimum: 37 °C (assay at)
Names used: NagA

Clark, N.E.; Garman, S.C. The 1.9 A structure of human alpha-N-acetylgalactosaminidase: The molecular basis of Schindler and Kanzaki diseases (2009), J. Mol. Biol., 393, 435-447.
Organisms: Homo sapiens
Protein: NAGA (P17050)
Reaction and mechanism: alpha-D-GalNAc-(1->3)-beta-D-GalNAc-(1->3)-alpha-D-Gal-(1->4)-beta-D-Gal-(1->4)-beta-D-Glc-(1<->1)-ceramide + H2O = D-GalNAc + beta-D-GalNAc-(1->3)-alpha-D-Gal-(1->4)-beta-D-Gal-(1->4)-beta-D-Glc-(1<->1)-ceramide (double-displacement, or ping-pong, reaction mechanism and active site structure, overview)
Natural substrates and products: alpha-NAGAL is a lysosomal exoglycosidase that cleaves terminal alpha-N-acetylgalactosamine residues from glycopeptides and glycolipids
Substrates and products: 4-nitrophenyl alpha-D-N-acetylgalactosaminide + H2O -> 4-nitrophenol + N-acetyl-D-galactosamine (substrate binding and active site structure, active-site interactions and ligand binding, overview. Inactive enzyme conformation, overview); the enzyme also shows activity with 4-nitrophenyl alpha-D-galactosaminide
KM: kinetics, recombinant wild-type and mutant enzymes; 0.7 mM for 4-nitrophenyl alpha-D-N-acetylgalactosaminide (recombinant wild-type enzyme); 0.89 mM for 4-nitrophenyl alpha-D-N-acetylgalactosaminide (recombinant mutant N201Q)
kcat: 16.3 s-1 for 4-nitrophenyl alpha-D-N-acetylgalactosaminide (recombinant wild-type enzyme); 17.1 s-1 for 4-nitrophenyl alpha-D-N-acetylgalactosaminide (recombinant mutant N201Q)
Function: malfunction (deficiency of alpha-NAGAL activity results in the lysosomal storage disorders Schindler disease and Kanzaki disease, molecular basis, overview)
Localisation: lysosome
Post-translational modification: glycoprotein (the enzyme contains five N-linked glycosylation sites. The N201 glycosylation is critical for enzyme stability and activity)
Variants: D217N (a naturally occuring Schindler disease and/or Kanzaki disease mutation); E193X (a naturally occuring Schindler disease and/or Kanzaki disease mutation); E325K (a naturally occuring Schindler disease and/or Kanzaki disease mutation); E367K (a naturally occuring Schindler disease and/or Kanzaki disease mutation); construction of mutants of each of the five N-linked glycosylation sites; N201Q (site-directed mutagenesis, one of the proteins with the third N-linked carbohydrate attachment site is removed); R329Q (a naturally occuring Schindler disease and/or Kanzaki disease mutation); R329W (a naturally occuring Schindler disease and/or Kanzaki disease mutation); S160C (a naturally occuring Schindler disease and/or Kanzaki disease mutation)
Subunits: homodimer (alpha-NAGAL is a homodimer with each monomer divided into two domains. Domain 1 forms a (beta/alpha)8 barrel, and domain 2 contains eight antiparallel beta strands in two beta sheets)
pI: 4.58 (recombinant enzyme)
Storage: the purified wild-type and N201Q mutant proteins expressed in insect cells retain nearly full activity for months at 4°C, but the CHO-expressed material loses most of its activity within 72 h
Crystal structure: purified recombinant wild-type and mutant enzymes in complexes with two catalytic products, the alpha-galactose and alpha-GalNAc monosaccharides, and a covalent intermediate bound in the enzyme active site, X-ray diffraction structure determination and analysis at 1.9 A resolution
Cloning: expression in CHO and COS-1 cells. Expression of wild-type and mutant enzymes in Escherichia coli as insoluble proteins, and in Kluyveromyces lactis as soluble hyperglycosylated proteins. Expression of wild-type and mutant enzymes in Trichoplusia ni Tn5 insect cells using the baculovirus transfection system leads to suitable proteins
Names used: alpha-NAGAL

Sulzenbacher, G.; Liu, Q.; Bennett, E.; Levery, S.; Bourne, Y.; Ponchel, G.; Clausen, H.; Henrissat, B. A novel alpha-N-acetylgalactosaminidase family with an NAD+-dependent catalytic mechanism suitable for enzymatic removal of blood group A antigens (2010), Biocatal. Biotransform., 28, 22-32.
Organisms: Elizabethkingia meningoseptica
Protein: nagA (A4Q8F7) (member of glycosyl hydrolase family 109)
Reaction and mechanism: alpha-D-GalNAc-(1->3)-beta-D-GalNAc-(1->3)-alpha-D-Gal-(1->4)-beta-D-Gal-(1->4)-beta-D-Glc-(1<->1)-ceramide + H2O = D-GalNAc + beta-D-GalNAc-(1->3)-alpha-D-Gal-(1->4)-beta-D-Gal-(1->4)-beta-D-Glc-(1<->1)-ceramide a hydride at C3, activated by the interaction of the OH-3 hydroxyl with the conserved His228, is abstracted by NAD+ with oxidation of the OH-3 hydroxyl to a ketone. This activates H2 for proton abstraction by Tyr179, accompanied by elimination of the aglycone, thereby generating a 1,2-unsaturated intermediate. Water is then added to the anomeric center, followed by the reduction of the C3 ketone by the on-board NADH, completing the catalytic sequence and restoring NADH to NAD+ and the enzyme to its starting state to bind another substrate
Substrates and products: 2-nitrophenyl-alpha-N-acetylgalactosaminide + H2O -> 2-nitrophenol + alpha-N-acetylgalactosamine; enzyme efficiently cleaves blood group A antigen. Unusual catalytic mechanism involving NAD+. NagA might adopt a mechanism similar to that of glycosyl hydrolase family 4 enzymes utilizing an oxidation-elimination-addition-reduction sequence; products: (not stated)
Cofactors: NAD+ binds 1 NAD+ per subunit. The NAD+ cannot dissociate
Subunits: dimer 2 * 48500, SDS-PAGE; monomer 1 * 48500, SDS-PAGE; More enzyme may exist both in the monomeric and dimeric form, depending on the salt concentration of the buffer solution
Molecular weight: 48500 2 * 48500, SDS-PAGE; 48500 1 * 48500, SDS-PAGE; 83000 gel filtration
Crystal structure: native enzyme and in complex with alpha-N-acetylgalactosamine, to 2.3 and 2.4 A resolution, respectively. Each monomer of NagA consists of two closely associated domains, forming a narrow tunnel in which the NAD+ molecule is anchored. The NAD+ is embedded within a narrow tunnel, almost exclusively shielded from solvent. It is bound with its diphosphate group oriented towards the N-terminus of the first alpha-helix of the N-terminal dinucleotide-binding domain and has both the adenine ring and the nicotinamide ring in the anti conformation. No major structural changes are observed in NagA upon product binding
Cloning: expression in Escherichia coli
Names used: NagA

Kulik, N.; Weignerova, L.; Filipi, T.; Pompach, P.; Novak, P.; Mrazek, H.; Slamova, K.; Bezouska, K.; Kren, V.; Ettrich, R. The alpha-galactosidase type A gene aglA from Aspergillus niger encodes a fully functional alpha-N-acetylgalactosaminidase (2010), Glycobiology, 20, 1410-1419.
Organisms: Aspergillus niger
Protein: aglA (A2QL72) (bifunctional alpha-galactosidase and alpha-N-acetylgalactosaminidase)
Substrates and products: 2-nitrophenyl-alpha-D-galactoside + H2O -> 2-nitrophenol + alpha-D-galactose; 2-nitrophenyl-alpha-N-acetylgalactosaminide + H2O -> 2-nitrophenol + alpha-N-acetylgalactosamine; preference for alpha-N-acetyl-D-galactosaminide over alpha-D-galactoside. alpha-N-acetylgalactosaminidase activity uses a retaining mechanism
KM: 0.73 mM for 2-nitrophenyl-alpha-N-acetylgalactosaminide (pH not specified in the publication, temperature not specified in the publication)
Specific activity: 3.1 µmol/min/mg (substrate 2-nitrophenyl-alpha-D-galactoside, pH not specified in the publication, temperature not specified in the publication); 33.5 µmol/min/mg (substrate 2-nitrophenyl-alpha-N-acetylgalactosaminide, pH not specified in the publication, temperature not specified in the publication)
pH optimum: 1.8
Temperature optimum: 55 °C
pI: 4.8 (isoelectric focusing)
Names used: AglA

Mrazek, H.; Benada, O.; Man, P.; Vanek, O.; K?en, V.; Bezouska, K.; Weignerova, L. Facile production of Aspergillus niger alpha-N-acetylgalactosaminidase in yeast (2011), Protein Expr. Purif., 81, 106-114.
Organisms: Aspergillus niger, Aspergillus niger CCIM K2
Protein: G5D7B5 (G5D7B5: bifunctional alpha-N-acetylgalactosaminidase and alpha-N-acetylgalactosidase) [Aspergillus niger]; G5D7B5 [Aspergillus niger CCIM K2]
Natural substrates and products: an exoglycosidase specific for the hydrolysis of terminal alpha-linked N-acetylgalactosamine in various sugar chains [Aspergillus niger, Aspergillus niger CCIM K2]
Substrates and products: 2-nitrophenyl 2-acetyl-2-deoxy-alpha-D-galactosamine + H2O -> 2-nitrophenol + 2-acetyl-2-deoxy-alpha-D-galactosamine [Aspergillus niger, Aspergillus niger CCIM K2]; 2-nitrophenyl-alpha-N-acetylgalactosaminide + H2O -> 2-nitrophenol + alpha-N-acetylgalactosamine [Aspergillus niger, Aspergillus niger CCIM K2]; 4-nitrophenyl N-acetyl-alpha-D-galactosamine + H2O -> 4-nitrophenol + N-acetyl-alpha-D-galactosamine [Aspergillus niger, Aspergillus niger CCIM K2]; the enzyme also exhibits alpha-galactosidase activity [Aspergillus niger, Aspergillus niger CCIM K2]
KM: 0.56 mM for 2-nitrophenyl-alpha-N-acetylgalactosaminide (pH 3.5, 37°C) [Aspergillus niger]
Specific activity: 42.3 µmol/min/mg (pH 3.5, 37°C) [Aspergillus niger]; 42.3 µmol/min/mg (purified recombinant enzyme, pH 3.5, 37°C) [Aspergillus niger]
Localisation: extracellular [Aspergillus niger]
Post-translational modification: glycoprotein (sequence contains eight potential N-glycosylation sites. Six asparagines located at residues 14, 52, 58, 88, 320 and 456 are glycosylated) [Aspergillus niger]; glycoprotein (N-glycosylation occurs at six of the eight potential N-glycosylation sites in both wild-type and recombinant enzyme, i.e. residues 14, 52, 58, 88, 320 and 456) [Aspergillus niger]
Subunits: x * 54000, calculated, x * 76000, SDS-PAGE [Aspergillus niger]; dimer (2 * 70000, recombinant enzyme, SDS-PAGE) [Aspergillus niger]; monomer (1 * 76000, native enzyme, gel filtration, 1 * 54000, about, sequence calculation, 1 * 70000, recombinant enzyme, SDS-PAGE) [Aspergillus niger]
Molecular weight: 54000 Da (x * 54000, calculated, x * 76000, SDS-PAGE) [Aspergillus niger]; 54000 Da (1 * 76000, native enzyme, gel filtration, 1 * 54000, about, sequence calculation, 1 * 70000, recombinant enzyme, SDS-PAGE) [Aspergillus niger]; 70000 Da (and 130000, gel filtration) [Aspergillus niger]; 70000 Da (recombinant enzyme, analytical ultracentrifugation and dynamic light scattering, monomeric form) [Aspergillus niger]; 76000 Da (x * 54000, calculated, x * 76000, SDS-PAGE) [Aspergillus niger]; 76000 Da (1 * 76000, native enzyme, gel filtration, 1 * 54000, about, sequence calculation, 1 * 70000, recombinant enzyme, SDS-PAGE) [Aspergillus niger]; 130000 Da (and 70000, gel filtration) [Aspergillus niger]; 130000 Da (recombinant enzyme, analytical ultracentrifugation and dynamic light scattering, dimeric form) [Aspergillus niger]
pH optimum: 2-4 (recombinant enzyme, substrate 2-nitrophenyl 2-acetyl-2-deoxy-alpha-D-galactosamine) [Aspergillus niger]; 2-2.4 [Aspergillus niger]
Temperature optimum: 50-55 °C [Aspergillus niger]; 50-55 °C (recombinant enzyme, substrate 2-nitrophenyl 2-acetyl-2-deoxy-alpha-D-galactosamine) [Aspergillus niger]
pI: 4.4 (isoelectric focusing) [Aspergillus niger]; 4.4 (isoelectric focusing, recombinant enzyme) [Aspergillus niger]
Thermal stability: 37 °C (48 h, 35% loss of activity) [Aspergillus niger]
Storage: 4°C, 50 mM citrate-phosphate buffer within the pH range 2-4, stable for several weeks [Aspergillus niger]
Cloning: DNA and amino acid sequence determination and analysis, expression in Escherichia coli strain BL21(DE3) as inactive enzyme in inclusion bodies, expression in Pichia pastoris strain X33 is not successful, heterologous overexpression in Saccharomyces cerevisiae strain W303-1A without enzyme secretion [Aspergillus niger]; expression in Saccharomyces cerevisiae [Aspergillus niger]
Purification: native enzyme from cell culture supernatant by three chromatographic steps to homogeneity, recombinant enzyme from Saccharomyces cerevisiae to homogeneity 105.9fold by hydrophobic interaction chromatography, ultrafiltration, cation exchange chromatography, gel filtration, and anion exchange chromatography [Aspergillus niger]; recombinant protein [Aspergillus niger]
Names used: alpha-GalNAc-ase [Aspergillus niger]

Gao, H.; Li, S.; Bao, G.; Zhang, X.; Li, H.; Wang, Y.; Tan, Y.; Ji, S.; Gong, F. Glucose buffer is suitable for blood group conversion with alpha-N acetylgalactosaminidase and alpha-galactosidase (2014), Blood Transfus., 12, 61-66.
Organisms: Elizabethkingia meningoseptica
Substrates and products: 4-nitrophenyl N-acetyl-beta-D-galactosamine + H2O -> 4-nitrophenol + N-acetyl-beta-galactosamine
Function: comparison of the binding ability of alpha-N-acetylgalactosaminidase with red blood cells in different reaction buffers, such as normal saline, phosphate-buffered saline, a disodium hydrogen phosphate-based buffer, and 5% commercial glucose solution. Glucose buffer is suitable for blood group conversion with alpha-N acetylgalactosaminidase
pH optimum: 6.8 (assay at)
Temperature optimum: 26 °C (assay at)
Cloning: recombinant expression of His6-tagged enzyme in Escherichia coli strain BL21(DE3)
Purification: recombinant His6-tagged enzyme from Escherichia coli strain BL21(DE3) by nickel affinity chromatography
Application: diagnostics (the enzyme is used for blood group conversion together with alpha-galactosidase, best in glucose buffer)
Names used: alpha-N acetylgalactosaminidase

Chakladar, S.; Shamsi Kazem Abadi, S.; Bennet, A. A mechanistic study on the alpha-N-acetylgalactosaminidase from E. meningosepticum: A family 109 glycoside hydrolase (2014), MedChemComm, 5, 1188-1192.
Organisms: Elizabethkingia meningoseptica
Reaction and mechanism: alpha-D-GalNAc-(1->3)-beta-D-GalNAc-(1->3)-alpha-D-Gal-(1->4)-beta-D-Gal-(1->4)-beta-D-Glc-(1<->1)-ceramide + H2O = D-GalNAc + beta-D-GalNAc-(1->3)-alpha-D-Gal-(1->4)-beta-D-Gal-(1->4)-beta-D-Glc-(1<->1)-ceramide (E2 elimination following hydride transfer from C3)
Substrates and products: 4-nitrophenyl N-acetyl-alpha-D-galactosamine + H2O -> 4-nitrophenol + N-acetyl-alpha-galactosamine; the enzyme catalyses the hydrolysis of aryl 2-acetamido-2-deoxy-alpha-D-galactopyranosides
kcat: 19.7 s-1 for 4-nitrophenyl N-acetyl-alpha-D-galactosamine (recombinant enzyme, pH 7.5, 37°C)
kcat/KM: 1250 mM-1 s-1 for 4-nitrophenyl N-acetyl-alpha-D-galactosamine (recombinant enzyme, pH 7.5, 37°C)
Function: evolution (the enzyme belongs to the glycoside hydrolase family GH 109)
pH optimum: 7.5 (assay at)
Temperature optimum: 37 °C (assay at)
Names used: alpha-NAGAL

Bakunina, I.; Nedashkovskaya, O.; Kim, S.; Zvyagintseva, T.; Mikhailov, V. Distribution of alpha-N-acetylgalactosaminidases among marine bacteria of the phylum Bacteroidetes, epiphytes of marine algae of the Seas of Okhotsk and Japan (2012), Microbiology (Russian Federation), 81, 373-378.
Organisms: Arenibacter latericius, Arenibacter latericius KMM 3523, Arenibacter latericius KMM 3528, Arenibacter palladensis, Arenibacter palladensis KMM 3961, Arenibacter palladensis KMM 3980, Kriegella aquimaris, Kriegella aquimaris KMM 3942, Maribacter sp. KMM 3952, Maribacter sp. KMM 6484, Maribacter sp. KMM 6486, Maribacter sp. KMM 6489, Arenibacter sp. KMM 6041, Maribacter sp. KMM 6485, Maribacter sp. KMM 6487, Cellulophaga sp., Cellulophaga sp. KMM 6483, Formosa sp. KMM 6408, Zobellia laminariae, Zobellia laminariae KMM 6205, Cellulophaga sp. KMM 6488, Maribacter sp.
Protein: isolated from brown algae Chorda filum [Arenibacter latericius, Arenibacter latericius KMM 3523, Arenibacter latericius KMM 3528]; isolated from green algae Ulva fenestrata [Arenibacter palladensis, Arenibacter palladensis KMM 3961, Arenibacter palladensis KMM 3980, Kriegella aquimaris, Kriegella aquimaris KMM 3942, Maribacter sp. KMM 3952, Maribacter sp. KMM 6484, Maribacter sp. KMM 6486, Maribacter sp. KMM 6489]; isolated from green algae Acrosiphonia sonderi [Arenibacter sp. KMM 6041, Maribacter sp. KMM 6485, Maribacter sp. KMM 6487]; isolated from brown algae Acrosiphonia sonderi; isolated from brown algae Saccharina japonica [Cellulophaga sp.]; isolated from brown algae Saccharina japonica [Cellulophaga sp. KMM 6483, Formosa sp. KMM 6408, Zobellia laminariae, Zobellia laminariae KMM 6205]; isolated from brown algae Acrosiphonia sonderi [Cellulophaga sp. KMM 6488]; isolated from green algae Acrosiphonia sonderi; isolated from green algae Ulva fenestrata [Maribacter sp.]
Substrates and products: 4-nitrophenyl N-acetyl-alpha-D-galactosamine + H2O -> 4-nitrophenol + N-acetyl-alpha-D-galactosamine [Arenibacter latericius, Maribacter sp., Formosa sp. KMM 6408, Kriegella aquimaris, Zobellia laminariae, Arenibacter palladensis, Arenibacter sp. KMM 6041, Cellulophaga sp., Arenibacter palladensis KMM 3961, Maribacter sp. KMM 6487, Maribacter sp. KMM 6486, Maribacter sp. KMM 6485, Maribacter sp. KMM 6484, Arenibacter palladensis KMM 3980, Kriegella aquimaris KMM 3942, Zobellia laminariae KMM 6205, Arenibacter latericius KMM 3523, Arenibacter latericius KMM 3528, Cellulophaga sp. KMM 6488, Cellulophaga sp. KMM 6483, Maribacter sp. KMM 6489, Maribacter sp. KMM 3952]
Specific activity: 0.63 µmol/min/mg (crude enzyme, strain KMM 6486, pH 7.3, 20°C) [Maribacter sp.]; 0.64 µmol/min/mg (crude enzyme, pH 7.3, 20°C) [Kriegella aquimaris]; 0.65 µmol/min/mg (crude enzyme, strain KMM 6484, pH 7.3, 20°C) [Maribacter sp.]; 0.68 µmol/min/mg (crude enzyme, pH 7.3, 20°C) [Zobellia laminariae]; 0.68 µmol/min/mg (crude enzyme, strain KMM 6487, pH 7.3, 20°C) [Maribacter sp.]; 0.79 µmol/min/mg (crude enzyme, strain KMM 6489, pH 7.3, 20°C) [Maribacter sp.]; 0.83 µmol/min/mg (crude enzyme, strain KMM 3961, pH 7.3, 20°C) [Arenibacter palladensis]; 0.84 µmol/min/mg (crude enzyme, pH 7.3, 20°C) [Arenibacter sp. KMM 6041]; 0.91 µmol/min/mg (crude enzyme, strain KMM 6485, pH 7.3, 20°C) [Maribacter sp.]; 0.92 µmol/min/mg (crude enzyme, pH 7.3, 20°C) [Formosa sp. KMM 6408]; 1.38 µmol/min/mg (crude enzyme, strain KMM 3952, pH 7.3, 20°C) [Maribacter sp.]; 1.7 µmol/min/mg (crude enzyme, strain KMM 3528, pH 7.3, 20°C) [Arenibacter latericius]; 1.8 µmol/min/mg (crude enzyme, strain KMM 6483, pH 7.3, 20°C) [Cellulophaga sp.]; 1.83 µmol/min/mg (crude enzyme, strain KMM 3980, pH 7.3, 20°C) [Arenibacter palladensis]; 5.1 µmol/min/mg (crude enzyme, strain KMM 3523, pH 7.3, 20°C) [Arenibacter latericius]; 5.5 µmol/min/mg (crude enzyme, strain KMM 6488, pH 7.3, 20°C) [Cellulophaga sp.]
Function: evolution (occurrence of alpha-N-acetylgalactosaminidases among the marine epiphytic bacteria isolated from green, red, and brown algae, bacteria of the genera Arenibacter, Cellulophaga, Formosa, Maribacter, Zobellia, and Winogradskyella are the prevailing taxa, screening, overview) [Arenibacter latericius, Maribacter sp., Formosa sp. KMM 6408, Kriegella aquimaris, Zobellia laminariae, Arenibacter palladensis, Arenibacter sp. KMM 6041, Cellulophaga sp.]
pH optimum: 7.3 (assay at) [Formosa sp. KMM 6408, Kriegella aquimaris, Zobellia laminariae, Arenibacter sp. KMM 6041]; 7.3 (assay at, strain KMM 3523) [Arenibacter latericius]; 7.3 (assay at, strain KMM 3528) [Arenibacter latericius]; 7.3 (assay at, strain KMM 3952) [Maribacter sp.]; 7.3 (assay at, strain KMM 3961) [Arenibacter palladensis]; 7.3 (assay at, strain KMM 3980) [Arenibacter palladensis]; 7.3 (assay at, strain KMM 6483) [Cellulophaga sp.]; 7.3 (assay at, strain KMM 6484) [Maribacter sp.]; 7.3 (assay at, strain KMM 6485) [Maribacter sp.]; 7.3 (assay at, strain KMM 6486) [Maribacter sp.]; 7.3 (assay at, strain KMM 6487) [Maribacter sp.]; 7.3 (assay at, strain KMM 6488) [Cellulophaga sp.]; 7.3 (assay at, strain KMM 6489) [Maribacter sp.]
Temperature optimum: 20 °C (assay at) [Formosa sp. KMM 6408, Kriegella aquimaris, Zobellia laminariae, Arenibacter sp. KMM 6041]; 20 °C (assay at, strain KMM 3523) [Arenibacter latericius]; 20 °C (assay at, strain KMM 3528) [Arenibacter latericius]; 20 °C (assay at, strain KMM 3952) [Maribacter sp.]; 20 °C (assay at, strain KMM 3961) [Arenibacter palladensis]; 20 °C (assay at, strain KMM 3980) [Arenibacter palladensis]; 20 °C (assay at, strain KMM 6483) [Cellulophaga sp.]; 20 °C (assay at, strain KMM 6484) [Maribacter sp.]; 20 °C (assay at, strain KMM 6485) [Maribacter sp.]; 20 °C (assay at, strain KMM 6486) [Maribacter sp.]; 20 °C (assay at, strain KMM 6487) [Maribacter sp.]; 20 °C (assay at, strain KMM 6488) [Cellulophaga sp.]; 20 °C (assay at, strain KMM 6489) [Maribacter sp.]